Pathway figure: CaM-Ks act as positive regulators of the ERK signaling cascade
Paper: Glutamate Induces Phosphorylation of Elk-1 and CREB, Along with c-fos Activation, via an Extracellular Signal-Regulated Kinase-Dependent Pathway in Brain Slices. Peter Vanhoutte, et al. Mol Cell Biol. 1999 Jan;19(1):136-146. PMC83872, F9
